methyl 2-(3-ethyl-9-fluoro-7a-hydroxy-8-methoxy-1,2,3,4,6,7,7a,12,12a,12b-decahydroindolo(2,3-a)quinolizin-2-yl)-3-methoxyacrylate
Sus scrofa, Comparative Toxicogenomics Database, MeSH C587452

Effects on cell and tissue processes:
- methyl 2-(3-ethyl-9-fluoro-7a-hydroxy-8-methoxy-1,2,3,4,6,7,7a,12,12a,12b-decahydroindolo(2,3-a)quinolizin-2-yl)-3-methoxyacrylate affects regulation of small intestine smooth muscle contraction, in Ileum (PMID 24345467)
